Relations of Homo sapiens AZGP1 in Comparative Toxicogenomics Database, through Pathway Commons
Pathway Commons computed the links between genes from records about chemicals. Many just mean that two genes share a chemical or a treatment in the cited papers.

AZGP1 has its expression controlled by INS [PMID 28628672].
AZGP1 has its state changed by ABCB1 [PMID 23896426, 25728017]; ABCG2 [PMID 23896426, 37660740]; AGL [PMID 24700805, 24802182]; AHR [PMID 8738555, 24802182]; ALAD [PMID 16341691, 19515364, 20510440, 23896426, 30025905, 30081045]; ALDH2 [PMID 23896426, 28212632]; ATOX1 [PMID 23896426, 32278528]; ATP7A [PMID 11350187, 14985339, 15467011, 15923132, 21336677, 23345593 and 5 more]; ATP7B [PMID 16549536, 23896426, 24368744, 24522273, 32278528]; BACH1 [PMID 23896426, 36096218]; CLDN3 [PMID 23053666, 23896426]; CLDN4 [PMID 23053666, 23896426]; DEK [PMID 24802182, 28558019]; ESR1 [PMID 23896426, 24802182, 31520823, 31689473]; FAM66C [PMID 24802182, 34418280]; FGF21 [PMID 15902306, 24802182]; G3BP1 [PMID 24802182, 35945655]; GCLC [PMID 23896426]; GCLM [PMID 23896426, 25728017]; GSTT1 [PMID 23896426, 25728017]; HECTD4 [PMID 23896426, 28212632]; HNF1B [PMID 24802182, 32623698]; IGF1 [PMID 24802182, 29330302]; INS [PMID 3511099, 7956951, 8725009, 8895337, 9589670, 11162573 and 20 more]; KCND2 [PMID 24802182, 34418280].
AZGP1 has its state changed by LPL [PMID 20628023, 24802182]; MIR23B [PMID 24802182, 34418280]; MT1A [PMID 22995156, 23896426]; MT2A [PMID 20303360, 21328412, 22005883, 23896426]; MTHFR [PMID 23896426, 24583748]; MYL2 [PMID 23896426, 28212632]; NAT2 [PMID 24802182]; NR0B2 [PMID 22062806, 24802182]; NR1I2 [PMID 24204015, 24802182, 26616219]; NUPR1 [PMID 16822955, 24802182]; PKM [PMID 22574221, 24802182]; PON2 [PMID 16185677, 24802182]; PPARA [PMID 20404010, 24802182]; PPARG [PMID 24802182, 32623698]; RBP4 [PMID 24802182, 31228551]; RETN [PMID 14671216, 24802182]; RNASEL [PMID 24651439, 24802182]; SCO1 [PMID 21563821, 23896426]; SCO2 [PMID 21563821, 23345593, 23896426]; SELENBP1 [PMID 23720494, 23896426]; SGK2 [PMID 24204015, 24802182]; SLC11A2 [PMID 12388109, 22562489, 23896426, 25483413, 28904291]; SLC2A1 [PMID 21265952, 23615963, 24802182]; SLC31A1 [PMID 23896426, 25594011, 32278528]; SLC31A2 [PMID 23896426, 24522273].
AZGP1 has its state changed by SLC39A14 [PMID 23896426, 28904291]; SLC39A8 [PMID 22345571, 23896426, 26102734, 34822840]; SLC47A1 [PMID 23896426, 27871888]; SLC47A2 [PMID 23896426, 27871888]; SLC4A7 [PMID 17687451, 23896426]; SLC5A1 [PMID 23927891, 24802182]; SMIM1 [PMID 23720494, 23896426]; STIM1 [PMID 23896426, 24953315]; TNF [PMID 7956951, 20943792, 22345571, 23896426, 24802182]; TRPC1 [PMID 23896426, 24953315]; TRPM7 [PMID 23896426, 32080757]; TRPV5 [PMID 23896426, 23968883]; TRPV6 [PMID 21146870, 23896426, 23968883]; VDR [PMID 19515364, 20692022, 23433214, 23896426]; YWHAZ [PMID 24802182, 35945655].
AZGP1 is affected by 17beta-hydroxy-5alpha-androstan-3-one [PMID 29581250]; 2,3,7,8-tetrachlorodibenzodioxine [PMID 20106945, 21632981, 23152189]; 2,3-dimethoxynaphthalene-1,4-dione [PMID 17547211]; 3-isobutyl-1-methyl-7H-xanthine [PMID 28628672]; 5-aza-2'-deoxycytidine [PMID 18978557]; Arsenic [PMID 32525701]; Arsenic Trioxide [PMID 17547211]; Copper; Glucose [PMID 24802182]; Lactic Acid [PMID 30851411]; Mercury [PMID 17547211]; O-methyleugenol [PMID 32234424]; aflatoxin B1 [PMID 20106945, 27153756]; antimony(0) [PMID 17547211]; benzo[a]pyrene [PMID 22316170, 27901495, 32234424]; bisphenol A [PMID 31551937, 31661889, 34186270]; cadmium atom; calcitriol [PMID 26485663]; chromium atom [PMID 17547211]; cyclosporin A [PMID 20106945, 25562108, 27989131]; dexamethasone [PMID 19853017, 28628672]; diazinon [PMID 22964155]; dipotassium bis[mu-tartrato(4-)]diantimonate(2-) trihydrate [PMID 17547211]; doxorubicin [PMID 16404146, 29803840]; enzalutamide [PMID 29581250].
AZGP1 is affected by hydroquinone [PMID 31256213]; indometacin [PMID 28628672]; lead(0); levonorgestrel [PMID 19074003]; medroxyprogesterone acetate [PMID 15866426]; nickel atom [PMID 24768652, 25583101]; potassium dichromate [PMID 17547211]; quinolin-8-ol [PMID 21632981]; ribonucleotide; sodium arsenite [PMID 29301061, 37682722]; testosterone undecanoate [PMID 19074003]; trichostatin A [PMID 18978557]; valproic acid [PMID 29154799].